MNXR152354: UDP-alpha-D-glucose:glycogenin alpha-D-glucosyltransferase

Reaction: UDP + H(+) + alpha-D-Glucosylglycogenin = UDP-alpha-D-glucose + Glycogenin
Mass and charge balanced.
Compounds:
- UDP (MNXM1102128; chebi:58223), C9H11N2O12P2, charge -3, SMILES O=C1C=CN([C@@H]2O[C@H](COP(=O)([O-])OP(=O)([O-])[O-])[C@@H](O)[C@H]2O)C(=O)N1
- H(+) (MNXM1; mnx:PROTON), H, charge 1, SMILES [H+]
- alpha-D-Glucosylglycogenin (MNXM7056; keggC:C02687), C16H20N2O8*2, charge 0, SMILES [*]NC(=O)[C@H](CC1=CC=C(O[C@H]2O[C@H](CO)[C@@H](O)[C@H](O)[C@H]2O)C=C1)NC([*])=O
- UDP-alpha-D-glucose (MNXM1364019; chebi:58885), C15H22N2O17P2, charge -2, SMILES O=C1C=CN([C@@H]2O[C@H](COP(=O)([O-])OP(=O)([O-])O[C@H]3O[C@H](CO)[C@@H](O)[C@H](O)[C@H]3O)[C@@H](O)[C@H]2O)C(=O)N1
- Glycogenin (MNXM93437; keggC:C01702), C10H10N2O3*2, charge 0, SMILES [*]NC(=O)[C@H](CC1=CC=C(O)C=C1)NC([*])=O
EC numbers: 2.4.1.186 (glycogenin glucosyltransferase)

The same reaction in each source database:
- KEGG R03681 (UDP-alpha-D-glucose:glycogenin alpha-D-glucosyltransferase): UDP-glucose + Glycogenin <=> UDP + alpha-D-Glucosylglycogenin
- ModelSEED rxn06453 (UDP-alpha-D-glucose:glycogenin alpha-D-glucosyltransferase; R03681): UDP-glucose + Glycogenin = UDP + alpha-D-Glucosylglycogenin
